Regulator: 2-[3-[[7-[3-[ethyl(2-hydroxyethyl)amino]propoxy]-4-quinazolinyl]amino]-1H-pyrazol-5-yl]-N-(3-fluorophenyl)acetamide
Type: chemical
Organism: Homo sapiens
Identifier: CHEBI:91367

Targets:
- 2-[3-[[7-[3-[ethyl(2-hydroxyethyl)amino]propoxy]-4-quinazolinyl]amino]-1H-pyrazol-5-yl]-N-(3-fluorophenyl)acetamide (chemical) down-regulates the activity of AURKB by chemical inhibition. PMID 22037378
- 2-[3-[[7-[3-[ethyl(2-hydroxyethyl)amino]propoxy]-4-quinazolinyl]amino]-1H-pyrazol-5-yl]-N-(3-fluorophenyl)acetamide (chemical) down-regulates AURKB by chemical inhibition. Other